calyculin A
Bos taurus, Comparative Toxicogenomics Database, MeSH C059041

Interactions in context:
- [phorbolol myristate acetate co-treated with calyculin A] results in increased phosphorylation of CASR protein (PMID 17376781)
